Candidate Homo sapiens genes, from OCR of the figure and alias matching: PMAIP1, TNF, TNFSF10, NFKB1, NFKB2, REL, RELA, RELB, PANX1, MCL1, CGAS

Caption: Intrinsic cancer cell response and intratumoral dialogue induced by chemotherapies. 1. Senescence-dependent chromatin fragments, antimitotic-induced micronuclei or MOMP-released mtDNA contribute to proinflammatory secretory phenotypes in cancer cells treated by chemotherapies. Unprotected self DNA activate the cytosolic DNA sensor pathway cGAS-STING and downstream NF-kB and IFN-I signaling triggering chemo-induced secretome production. Chemo-induced necroptosis or ER stress (through intrinsic ligand-independent signaling) also promote a secretory phenotype. 2. Pro-inflammatory cytokines, interferons as well as intrinsic (constitutive or inducible) Damage Associated Molecular Patterns (DAMPs) or DNA-containing exosomes can activate and recruit immune cells. 3. Antimitotic-dependent secretome increases NOXA expression and apoptotic priming via TNFα/IFN-I in cancer cells in a paracrine manner. 4. Pro-inflammatory cytokines (IL-6) from stromal cells (CAF) reduce apoptotic priming in cancer cells through IL-6-dependent MCL-1 upregulation. 5. Active caspase-3 opens PANX1 channel releasing metabolites that potentially contribute to proliferation, inflammation suppression, and wound healing phenotype in neighboring healthy cells. 6. Mitochondria or mtDNA transfer from endothelial cell to cancer cell or between two cancer cells can repopulate mitochondrial network in committed cells and restore respiratory functions. 7. Apoptotic debris activate efferocytosis and pro-inflammatory cytokine secretion by macrophages.
Paper: Targeting of BCL-2 Family Members during Anticancer Treatment: A Necessary Compromise between Individual Cell and Ecosystemic Responses?. Sophie Barillé-Nion, et al. Biomolecules. 2020 Aug;10(8):1109. PMC7464802, Figure 4
Pathway figure: Intrinsic cancer cell response and intratumoral dialogue induced by chemotherapies
